SBML model, repository biomodels-net/path2models: Vitamin digestion and absorption

Organism: Homo sapiens
Annotated as: KEGG hsa04977, GO:0051180

Model of “Vitamin digestion and absorption” in “Homo sapiens (human)”
Vitamins are a diverse and chemically unrelated group of organic substances that share a common feature of being essential for normal health and well-being. They catalyze numerous biochemical reactions. Because humans and other mammals cannot synthesize these compounds (except for some synthesis of niacin), they must obtain them from exogenous sources via intestinal absorption. Vitamins are classified based on their solubility in water or fat. Most of the water-soluble vitamins are transported across the small intestinal membrane by carrier-mediated mechanisms, but vitamin B12, cobalamin, is transported by a receptor-mediated mechanism. Intestinal absorption of fat-soluble vitamins requires all of the processes needed for fat absorption. After digestion, these vitamins and the products of pancreatic hydrolysis of triglycerides (TG) are emulsified by bile salts to form mixed micelles which are taken up by intestinal enterocytes and incorporated into chylomicrons (CM). CM are then secreted into the lymphatic system, and finally moves into the plasma.
Original Entry
KGML comment: “Creation date: Apr 7, 2011 09:40:41 +0900 (GMT+09:00)”
KGML version was: 0.71

Compartments: Vitamin digestion and absorption (size 1)

Species
- Tight junction: symbol qual_Tight_junction; KEGG hsa04530; GO:0005923. Original Kegg Entry Tight junction - Homo sapiens (human)
- Retinol metabolism: symbol qual_Retinol_metabolism; KEGG ko00830; GO:0006776; EC 1.14.15.3; EC 2.3.1.135; EC 3.1.1.-; EC 1.1.1.105; EC 1.1.-.-; EC 2.3.1.20. Original Kegg Entry Retinol metabolism
- Bile secretion: symbol qual_Bile_secretion; KEGG hsa04976; GO:0032782. Original Kegg Entry Bile secretion - Homo sapiens (human)
- APOB: symbol qual_APOB; KEGG hsa:338; GeneID 338; OMIM:107730; Ensembl ENSG00000084674; UniProt P04114 APOB; UniProt Q59HB3; UniProt Q7Z7Q0; hgnc HGNC:603. Original Kegg Entry Description for “APOB, FLDB, LDLCQ4”: apolipoprotein B (including Ag(x) antigen)
- Triglyceride: symbol qual_Triglyceride; KEGG C00422; CHEBI:17855. Original Kegg Entry Triglyceride All given names: Triacylglycerol Triglyceride Formula: C6H5O6R3
- Cholesterol ester: symbol qual_Cholesterol_ester; KEGG C02530; CHEBI:17002. Original Kegg Entry Cholesterol ester Formula: C28H45O2R
- APOA4: symbol qual_APOA4; KEGG hsa:337; GeneID 337; OMIM:107690; Ensembl ENSG00000110244; hgnc HGNC:602. Original Kegg Entry Description for “APOA4, MGC142154, MGC142156”: apolipoprotein A-IV
- APOA1: symbol qual_APOA1; KEGG hsa:335; GeneID 335; OMIM:107680; Ensembl ENSG00000118137; UniProt P02647 APOA1; hgnc HGNC:600. Original Kegg Entry Description for “APOA1, MGC117399”: apolipoprotein A-I
- Bile salt: symbol qual_Bile_salt; KEGG C01558; CHEBI:3098. Original Kegg Entry Bile acid All given names: Bile salt Bile acid Formula: C24H40O5
- Vitamin E: symbol qual_Vitamin_E; KEGG C02075; KEGG C05443; KEGG C02477; KEGG C02059; KEGG C00828; KEGG C05377; CHEBI:28940; CHEBI:18145. Original Kegg Entry all-trans-Retinyl ester All given names: Retinyl ester all-trans-Retinyl ester Formula: C21H29O2R Cholecalciferol All given names: Vitamin D3 Cholecalciferol Formula: C27H44O Vitamin E All given names: alpha-Tocopherol Vitamin E Formula: C29H50O2 2-Methyl-3-phytyl-1,4-naphthoquinone All given names: Phylloquinone Vitamin K1 Phytonadione 2-Methyl-3-phytyl-1,4-naphthoquinone Formula: C31H46O2 Vitamin K2 All given names: Menaquinone Vitamin K2 Formula: C16H16O2(C5H8)n 2-Methyl-1,4-naphthoquinone All given names: Menadione Vitamin K3 2-Methyl-1,4-naphthoquinone Formula: C11H8O2
- Retinyl ester: symbol qual_Retinyl_ester; KEGG C02075. Original Kegg Entry all-trans-Retinyl ester All given names: Retinyl ester all-trans-Retinyl ester Formula: C21H29O2R
- SCARB1: symbol qual_SCARB1; KEGG hsa:949; GeneID 949; OMIM:601040; Ensembl ENSG00000073060; UniProt Q8WTV0 SCARB1; UniProt F8W8N0 SCARB1; hgnc HGNC:1664. Original Kegg Entry Description for “SCARB1, CD36L1, CLA-1, CLA1, HDLQTL6, MGC138242, SR-BI, SRB1”: scavenger receptor class B, member 1
- Retinol: symbol qual_Retinol; KEGG C00473; CHEBI:17336. Original Kegg Entry Vitamin A1 All given names: Retinol all-trans-Retinol Vitamin A Vitamin A1 Formula: C20H30O
- Tocopherol acetate: symbol qual_Tocopherol_acetate; KEGG C13202; KEGG C12981. Original Kegg Entry Tocopherol acetate All given names: alpha-Tocopherol acetate Tocopherol acetate Formula: C31H52O3 Tocopheryl nicotinate All given names: dl-alpha-Tocopherol nicotinate Tocopheryl nicotinate Formula: C35H53NO3
- Vitamin E: symbol qual_Vitamin_E_1; KEGG C02477; CHEBI:18145. Original Kegg Entry Vitamin E All given names: alpha-Tocopherol Vitamin E Formula: C29H50O2
- CUBN: symbol qual_CUBN; KEGG hsa:8029; GeneID 8029; OMIM:602997; Ensembl ENSG00000107611; UniProt O60494 CUBN; hgnc HGNC:2548. Original Kegg Entry Description for “CUBN, FLJ90055, FLJ90747, IFCR, MGA1, gp280”: cubilin (intrinsic factor-cobalamin receptor)
- Vitamin B12: symbol qual_Vitamin_B12; KEGG C05776; CHEBI:28911. Original Kegg Entry Cob(III)alamin All given names: Vitamin B12 Cobalamin (III) Cob(III)alamin Formula: C62H88CoN13O14PR
- GIF: symbol qual_GIF; KEGG hsa:2694; GeneID 2694; OMIM:609342; Ensembl ENSG00000134812; UniProt P27352 CBLIF; hgnc HGNC:4268. Original Kegg Entry Description for “GIF, IF, IFMH, INF, TCN3”: gastric intrinsic factor (vitamin B synthesis)
- LMBRD1: symbol qual_LMBRD1; KEGG hsa:55788; GeneID 55788; OMIM:612625; Ensembl ENSG00000168216; UniProt Q9NUN5 LMBRD1; hgnc HGNC:23038. Original Kegg Entry Description for “LMBRD1, C6orf209, FLJ11240, FLJ11854, LMBD1, NESI”: LMBR1 domain containing 1
- ABCC1: symbol qual_ABCC1; KEGG hsa:4363; GeneID 4363; OMIM:158343; Ensembl ENSG00000103222; UniProt P33527 ABCC1; hgnc HGNC:51. Original Kegg Entry Description for “ABCC1, ABC29, ABCC, DKFZp686N04233, DKFZp781G125, GS-X, MRP, MRP1”: ATP-binding cassette, sub-family C (CFTR/MRP), member 1
- TCN2: symbol qual_TCN2; KEGG hsa:6948; GeneID 6948; OMIM:613441; Ensembl ENSG00000185339; UniProt P20062 TCN2; UniProt Q96FD4 TCN2; hgnc HGNC:11653. Original Kegg Entry Description for “TCN2, D22S676, D22S750, II, TC, TC_II, TC-2, TC2, TCII”: transcobalamin II
- MMACHC: symbol qual_MMACHC; KEGG hsa:25974; GeneID 25974; OMIM:609831; Ensembl ENSG00000132763; UniProt Q9Y4U1 MMACHC; hgnc HGNC:24525. Original Kegg Entry Description for “MMACHC, DKFZp564I122, FLJ25671, RP11-291L19.3, cblC”: methylmalonic aciduria (cobalamin deficiency) cblC type, with homocystinuria
- Endocytosis: symbol qual_Endocytosis; KEGG hsa04144; GO:0006897. Original Kegg Entry Endocytosis - Homo sapiens (human)
- Lysosome: symbol qual_Lysosome; KEGG hsa04142; GO:0005764. Original Kegg Entry Lysosome - Homo sapiens (human)
- RBP2: symbol qual_RBP2; KEGG hsa:5948; GeneID 5948; OMIM:180280; Ensembl ENSG00000114113; UniProt P50120 RBP2; hgnc HGNC:9920. Original Kegg Entry Description for “RBP2, CRABP-II, CRBP2, CRBPII, RBPC2”: retinol binding protein 2, cellular
- LRAT: symbol qual_LRAT; KEGG hsa:9227; GeneID 9227; OMIM:604863; Ensembl ENSG00000121207; UniProt O95237 LRAT; hgnc HGNC:6685; EC 2.3.1.135. Original Kegg Entry Description for “LRAT, LCA14, MGC33103”: lecithin retinol acyltransferase (phosphatidylcholine--retinol O-acyltransferase) (EC:2.3.1.135)
- SLC5A6: symbol qual_SLC5A6; KEGG hsa:8884; GeneID 8884; OMIM:604024; Ensembl ENSG00000138074; UniProt Q9Y289 SLC5A6; UniProt Q9HD19; hgnc HGNC:11041. Original Kegg Entry Description for “SLC5A6, SMVT”: solute carrier family 5 (sodium-dependent vitamin transporter), member 6
- SLC23A1: symbol qual_SLC23A1; KEGG hsa:9963; GeneID 9963; OMIM:603790; Ensembl ENSG00000170482; UniProt Q9UHI7 SLC23A1; hgnc HGNC:10974. Original Kegg Entry Description for “SLC23A1, MGC22361, SLC23A2, SVCT1, YSPL3”: solute carrier family 23 (nucleobase transporters), member 1
- SLC19A1: symbol qual_SLC19A1; KEGG hsa:6573; GeneID 6573; OMIM:600424; Ensembl ENSG00000173638; UniProt P41440 SLC19A1; UniProt E9PFY4 SLC19A1; UniProt Q9BTX8 SLC19A1; UniProt B7Z8C3 SLC19A1. Original Kegg Entry Description for “SLC19A1, CHMD, FOLT, IFC1, REFC, RFC1”: solute carrier family 19 (folate transporter), member 1
- Na+: symbol qual_Na; KEGG C01330; CHEBI:29101. Original Kegg Entry Sodium ion All given names: Sodium cation Na+ Sodium(1+) Sodium ion Formula: Na
- Biotin: symbol qual_Biotin; KEGG C00120; KEGG C00864; CHEBI:15956; CHEBI:29032; CHEBI:46905; CHEBI:7916. Original Kegg Entry Coenzyme R All given names: Biotin D-Biotin Vitamin H Coenzyme R Formula: C10H16N2O3S (R)-Pantothenate All given names: Pantothenate Pantothenic acid (R)-Pantothenate Formula: C9H17NO5
- Ascorbate: symbol qual_Ascorbate; KEGG C00072; CHEBI:29073; CHEBI:38290. Original Kegg Entry Vitamin C All given names: Ascorbate Ascorbic acid L-Ascorbate L-Ascorbic acid Vitamin C Formula: C6H8O6
- SLC19A: symbol qual_SLC19A; KEGG hsa:10560; KEGG hsa:80704; GeneID 10560; GeneID 80704; OMIM:603941; OMIM:606152; Ensembl ENSG00000117479; Ensembl ENSG00000135917. Original Kegg Entry Description for “SLC19A2, TC1, THT1, THTR1, TRMA”: solute carrier family 19 (thiamine transporter), member 2 Description for “SLC19A3, THTR2”: solute carrier family 19, member 3
- Fat digestion and absorption: symbol qual_Fat_digestion_and_absorption; KEGG hsa04975; GO:0044241; GO:0030299. Original Kegg Entry Fat digestion and absorption - Homo sapiens (human)
- Thiamin: symbol qual_Thiamin; KEGG C00378; CHEBI:18385. Original Kegg Entry Antiberiberi factor All given names: Thiamine Thiamin Vitamin B1 Aneurin Antiberiberi factor Formula: C12H17N4OS
- TPP: symbol qual_TPP; KEGG C00068; CHEBI:9532. Original Kegg Entry ThPP All given names: Thiamin diphosphate Thiamine diphosphate Thiamin pyrophosphate TPP ThPP Formula: C12H19N4O7P2S
- FMN: symbol qual_FMN; KEGG C00061; CHEBI:17621. Original Kegg Entry Flavin mononucleotide All given names: FMN Riboflavin-5-phosphate Flavin mononucleotide Formula: C17H21N4O9P
- FAD: symbol qual_FAD; KEGG C00016; CHEBI:16238. Original Kegg Entry Flavin adenine dinucleotide All given names: FAD Flavin adenine dinucleotide Formula: C27H33N9O15P2
- Riboflavin: symbol qual_Riboflavin; KEGG C00255; CHEBI:17015. Original Kegg Entry Vitamin B2 All given names: Riboflavin Lactoflavin 7,8-Dimethyl-10-ribitylisoalloxazine Vitamin B2 Formula: C17H20N4O6
- Biocytin: symbol qual_Biocytin; KEGG C05552; CHEBI:27870. Original Kegg Entry epsilon-N-Biotinyl-L-lysine All given names: Biocytin N6-D-Biotinyl-L-lysine epsilon-N-Biotinyl-L-lysine Formula: C16H28N4O4S
- BTD: symbol qual_BTD; KEGG hsa:686; GeneID 686; OMIM:609019; Ensembl ENSG00000169814; UniProt P43251 BTD; hgnc HGNC:1122; EC 3.5.1.12. Original Kegg Entry Description for “BTD”: biotinidase (EC:3.5.1.12)
- Biotin: symbol qual_Biotin_1; KEGG C00120; CHEBI:15956. Original Kegg Entry Coenzyme R All given names: Biotin D-Biotin Vitamin H Coenzyme R Formula: C10H16N2O3S
- Pyridoxamine phosphate: symbol qual_Pyridoxamine_phosphate; KEGG C00647; CHEBI:18335. Original Kegg Entry Pyridoxamine 5'-phosphate All given names: Pyridoxamine phosphate Pyridoxamine 5-phosphate Pyridoxamine 5'-phosphate Formula: C8H13N2O5P
- PM: symbol qual_PM; KEGG C00534; CHEBI:16410. Original Kegg Entry PM All given names: Pyridoxamine PM Formula: C8H12N2O2
- CoA: symbol qual_CoA; KEGG C00010; CHEBI:15346. Original Kegg Entry CoA-SH All given names: CoA Coenzyme A CoA-SH Formula: C21H36N7O16P3S
- Pantothenate: symbol qual_Pantothenate; KEGG C00864; CHEBI:29032; CHEBI:46905; CHEBI:7916. Original Kegg Entry (R)-Pantothenate All given names: Pantothenate Pantothenic acid (R)-Pantothenate Formula: C9H17NO5
- FOLH1: symbol qual_FOLH1; KEGG hsa:2346; GeneID 2346; OMIM:600934; Ensembl ENSG00000086205; UniProt Q04609 FOLH1; UniProt B7Z312 FOLH1; hgnc HGNC:3788; EC 3.4.17.21. Original Kegg Entry Description for “FOLH1, FGCP, FOLH, GCP2, GCPII, NAALAD1, NAALAdase, PSM, PSMA, mGCP”: folate hydrolase (prostate-specific membrane antigen) 1
- Folate: symbol qual_Folate; KEGG C00504; CHEBI:27470. Original Kegg Entry Folic acid All given names: Folate Pteroylglutamic acid Folic acid Formula: C19H19N7O6
- NAD: symbol qual_NAD; KEGG C00003; CHEBI:15846. Original Kegg Entry Nadide All given names: NAD+ NAD Nicotinamide adenine dinucleotide DPN Diphosphopyridine nucleotide Nadide Formula: C21H28N7O14P2
- Vitamin PP: symbol qual_Vitamin_PP; KEGG C00153; CHEBI:17154. Original Kegg Entry Vitamin PP All given names: Nicotinamide Nicotinic acid amide Niacinamide Vitamin PP Formula: C6H6N2O
- Vitamin D3: symbol qual_Vitamin_D3; KEGG C05443; CHEBI:28940. Original Kegg Entry Cholecalciferol All given names: Vitamin D3 Cholecalciferol Formula: C27H44O
- Vitamin K1: symbol qual_Vitamin_K1; KEGG C02059; CHEBI:18067. Original Kegg Entry 2-Methyl-3-phytyl-1,4-naphthoquinone All given names: Phylloquinone Vitamin K1 Phytonadione 2-Methyl-3-phytyl-1,4-naphthoquinone Formula: C31H46O2
- Menadione: symbol qual_Menadione; KEGG C05377; CHEBI:28869. Original Kegg Entry 2-Methyl-1,4-naphthoquinone All given names: Menadione Vitamin K3 2-Methyl-1,4-naphthoquinone Formula: C11H8O2
- Vitamin K2: symbol qual_Vitamin_K2; KEGG C00828. Original Kegg Entry Vitamin K2 All given names: Menaquinone Vitamin K2 Formula: C16H16O2(C5H8)n
- Lysophosphatidate: symbol qual_Lysophosphatidate; KEGG C00681; CHEBI:16975. Original Kegg Entry Lysophosphatidic acid All given names: 1-Acyl-sn-glycerol 3-phosphate 2-Lysophosphatidate Lysophosphatidate Lysophosphatidic acid Formula: C4H8O7PR
- Glyceride: symbol qual_Glyceride; KEGG C01885; CHEBI:17408; CHEBI:35759. Original Kegg Entry 1-Monoacylglycerol All given names: 1-Acylglycerol Glyceride Monoglyceride Monoacylglycerol 1-Monoacylglycerol Formula: C4H7O4R
- Retinol: symbol qual_Retinol_1; KEGG C00473; KEGG C02094; KEGG C05443; KEGG C02477; KEGG C02059; KEGG C00828; KEGG C05377; CHEBI:17336. Original Kegg Entry Vitamin A1 All given names: Retinol all-trans-Retinol Vitamin A Vitamin A1 Formula: C20H30O beta-Carotene Formula: C40H56 Cholecalciferol All given names: Vitamin D3 Cholecalciferol Formula: C27H44O Vitamin E All given names: alpha-Tocopherol Vitamin E Formula: C29H50O2 2-Methyl-3-phytyl-1,4-naphthoquinone All given names: Phylloquinone Vitamin K1 Phytonadione 2-Methyl-3-phytyl-1,4-naphthoquinone Formula: C31H46O2 Vitamin K2 All given names: Menaquinone Vitamin K2 Formula: C16H16O2(C5H8)n 2-Methyl-1,4-naphthoquinone All given names: Menadione Vitamin K3 2-Methyl-1,4-naphtho
- Fatty acid: symbol qual_Fatty_acid; KEGG C00162; CHEBI:35366. Original Kegg Entry Fatty acid Formula: CHO2R
- Cholesterol: symbol qual_Cholesterol; KEGG C00187; CHEBI:16113. Original Kegg Entry Cholest-5-en-3beta-ol All given names: Cholesterol Cholest-5-en-3beta-ol Formula: C27H46O
- C20orf54: symbol qual_C20orf54; KEGG hsa:113278; GeneID 113278; OMIM:613350; Ensembl ENSG00000101276; UniProt Q9NQ40 SLC52A3; hgnc HGNC:16187. Original Kegg Entry Description for “C20orf54, BVVLS, MGC10698, RFT2, bA371L19.1, hRFT2”: chromosome 20 open reading frame 54
- PLP: symbol qual_PLP; KEGG C00018; CHEBI:18405. Original Kegg Entry PLP All given names: Pyridoxal phosphate Pyridoxal 5-phosphate Pyridoxal 5'-phosphate PLP Formula: C8H10NO6P
- Pyridoxal: symbol qual_Pyridoxal; KEGG C00250; CHEBI:17310. Original Kegg Entry Pyridoxal Formula: C8H9NO3
- Pantothenate and CoA biosynthesis: symbol qual_Pantothenate_and_CoA_biosynthesis; KEGG ko00770; GO:0015940; GO:0015937; EC 4.2.1.9; EC 3.6.1.9; EC 6.3.2.1; EC 6.3.2.5; EC 3.1.4.14. Original Kegg Entry Pantothenate and CoA biosynthesis
- Riboflavin metabolism: symbol qual_Riboflavin_metabolism; KEGG ko00740; GO:0006771; EC 2.7.1.161; EC 1.5.1.38; EC 1.14.99.40; EC 1.5.1.30; EC 3.6.1.9; EC 3.5.1.102. Original Kegg Entry Riboflavin metabolism
- Thiamine metabolism: symbol qual_Thiamine_metabolism; KEGG ko00730; GO:0006772; EC 2.8.1.7; EC 1.4.3.19; EC 2.5.1.3; EC 2.5.1.2; EC 2.7.1.49; EC 2.7.4.16. Original Kegg Entry Thiamine metabolism
- Biotin metabolism: symbol qual_Biotin_metabolism; KEGG ko00780; GO:0006768; EC 6.3.4.15; EC 3.4.-.-; EC 2.3.1.47; EC 6.2.1.14; EC 2.6.1.62; EC 6.3.3.3. Original Kegg Entry Biotin metabolism
- Folate biosynthesis: symbol qual_Folate_biosynthesis; KEGG ko00790; GO:0046656; EC 1.1.1.220; EC 6.3.2.17; EC 2.-.-.-; EC 2.5.1.15; EC 6.3.2.12; EC 1.5.1.-. Original Kegg Entry Folate biosynthesis
- Nicotinate and nicotinamide metabolism: symbol qual_Nicotinate_and_nicotinamide_metabolism; KEGG ko00760; GO:0006769; EC 2.4.2.19; EC 6.3.1.5; EC 3.5.1.19; EC 2.4.2.11; EC 2.4.2.12; EC 3.6.1.9. Original Kegg Entry Nicotinate and nicotinamide metabolism
- beta-Carotene: symbol qual_betaCarotene; KEGG C02094; CHEBI:17579. Original Kegg Entry beta-Carotene Formula: C40H56
- Retinal: symbol qual_Retinal; KEGG C00376; CHEBI:17898. Original Kegg Entry all-trans-Retinene All given names: Retinal Vitamin A aldehyde Retinene all-trans-Retinal all-trans-Vitamin A aldehyde all-trans-Retinene Formula: C20H28O
- Vitamin B6 metabolism: symbol qual_Vitamin_B6_metabolism; KEGG ko00750; GO:0042816; EC 1.4.3.5; EC 2.7.1.35; EC 1.2.1.72; EC 4.-.-.-; EC 2.6.99.2; EC 1.1.1.262. Original Kegg Entry Vitamin B6 metabolism
- AWAT2: symbol qual_AWAT2; KEGG hsa:158835; GeneID 158835; Ensembl ENSG00000147160; UniProt Q6E213 AWAT2; hgnc HGNC:23251; EC 2.3.1.76; EC 2.3.1.75. Original Kegg Entry Description for “AWAT2, DC4, DGAT2L4, MFAT, WS”: acyl-CoA wax alcohol acyltransferase 2 (EC:2.3.1.75)
- SLC46A1: symbol qual_SLC46A1; KEGG hsa:113235; GeneID 113235; OMIM:611672; Ensembl ENSG00000076351; UniProt Q96NT5 SLC46A1; hgnc HGNC:30521. Original Kegg Entry Description for “SLC46A1, FLJ39875, HCP1, MGC9564, PCFT”: solute carrier family 46 (folate transporter), member 1
- H+: symbol qual_H; KEGG C00080; CHEBI:15378. Original Kegg Entry Hydron All given names: H+ Hydron Formula: H
- PNLIP: symbol qual_PNLIP; KEGG hsa:5406; GeneID 5406; OMIM:246600; Ensembl ENSG00000175535; UniProt P16233 PNLIP; hgnc HGNC:9155; EC 3.1.1.21; EC 3.1.1.3. Original Kegg Entry Description for “PNLIP, PL, PTL”: pancreatic lipase (EC:3.1.1.3 3.1.1.21)
- PLB1: symbol qual_PLB1; KEGG hsa:151056; GeneID 151056; OMIM:610179; Ensembl ENSG00000163803; UniProt Q6P1J6 PLB1; UniProt B2RWP8; hgnc HGNC:30041; EC 3.1.1.4. Original Kegg Entry Description for “PLB1, PLB, PLB/LIP, hPLB”: phospholipase B1 (EC:3.1.1.5 3.1.1.4)
- undefined: symbol qual_undefined; KEGG hsa:2694; KEGG hsa:8029. Original Kegg Entry This species is a group, consisting of 2 components: GIF CUBN

Logical rules
- GIF: 
   inputs: Vitamin B12 (regulates)
- undefined: 
   inputs: Vitamin B12 (regulates)
- MMACHC: 
   inputs: Vitamin B12 (regulates)
- RBP2: 
   inputs: Retinol (qual_Retinol) (regulates)